Organism: Staphylococcus aureus (strain Mu3 / ATCC 700698)

Sub-pathway: D-galactose 6-phosphate and beta-D-glucose from lactose 6-phosphate
Step 1 of 1: 6-phospho-beta-galactosidase, gene lacG (SAHV_2173), UniProt A7X569, EC 3.2.1.85
  a 6-phospho-beta-D-galactoside + H2O = D-galactose 6-phosphate + an alcohol [RHEA:24568]
  Evidence for the pathway: by sequence model

Pathway: lactose degradation (carbohydrate metabolism) in Staphylococcus aureus (strain Mu3 / ATCC 700698).
